GATOR1 complex
Organism: Drosophila melanogaster
Complex Portal accession: CPX-2781
Also called: Iml1 complex; Seh1 Associated Complex Inhibits TORC1 complex; SEACIT complex

GTPase activating complex which functions as an inhibitor of the amino acid-sensing branch of the TORC1 pathway. In response to amino acid depletion, the complex strongly increases GTP hydrolysis by RagA-B within the heterodimeric Rag complex converting the protein to its inactive GDP-bound form. This releases TORC1 (CPX-2265) from the lysosomal surface and inhibits TORC1 signaling The GATOR1 complex is negatively regulated by GATOR2 (CPX-2664).

Gene Ontology: GATOR1 complex (GO:1990130); cellular response to amino acid starvation (GO:0034198); negative regulation of TORC1 signaling (GO:1904262)

Components:
- Nprl3 (GATOR complex protein NPRL3, UniProt Q9VUB4)
- Nprl2 (GATOR complex protein NPRL2, UniProt Q9VXA0)
- Iml1 (GATOR complex protein Iml1, UniProt Q9W0E3)

Evidence: biological system reconstruction evidence based on inference from background scientific knowledge used in manual assertion (ECO:0005547)
References: PMID 27166823, PMID 27672113, PMID 24786828